Regulon: NrdR regulon
Species: Burkholderia glumae BGR1
Database: RegPrecise 3
Biological process: Deoxyribonucleotide biosynthesis
Effector: Deoxyribonucleotides
Regulator family: NrdR
Regulator locus tag: bglu_1g06790
Regulog: NrdR - Burkholderia
Regulator type: Transcription factor
Regulation mode: repressor
Size: 2 genes in 1 operons
Method: comparative genomics reconstruction; positions are relative to the first gene's start codon

Regulated operons:
Operon nrdA-nrdB
  Sites: CCACTATACTTGGTGC at -317 (score 5.7); TCACTAGATATAGTGT at -286 (score 5.5)
  nrdA (bglu_1g04960): Ribonucleotide reductase of class Ia (aerobic), alpha subunit (EC 1.17.4.1)
  nrdB (bglu_1g04970): Ribonucleotide reductase of class Ia (aerobic), beta subunit (EC 1.17.4.1)
